Diffuse idiopathic skeletal hyperostosis
KEGG disease H01708
Also called: Forestier disease; Ankylosing hyperostosis; Ossification of the anterior longitudinal ligament
Category: Musculoskeletal disease

Diffuse idiopathic skeletal hyperostosis (DISH), also known as Forestier disease, is a systemic noninflammatory disease characterized by ossification of the entheses. It affects mainly elderly men, and involves the ossification of the anterior longitudinal ligament (OALL). Although it is asymptomatic in some occasions, the disease may produce dysphagia, dysphonia, and exceptionally breathing difficulties due to airway compromise. In these cases, early surgery is recommended to alleviate airway obstruction. Although the hallmark of the DISH is considered to be the anterolateral aspect of the thoracic spine, various signs and symptoms are not limited to the spine and have often been reported to involve multiple peripheral locations as well. While the cause of DISH remains unclear, mechanical factors, genetic factors, environmental factors, drugs, and metabolic conditions have been hypothesized to be relevant. Most of the current theories focus on the pathologic OALL. There's no cure for DISH. Therapy for DISH is based on symptomatic and empiric treatment. In general, physical therapy, analgesics, antiinflammatory drugs, and muscle relaxants have been successful in managing the majority of patients with DISH.

Classification:
- Human diseases in ICD-11 classification > 15 Diseases of the musculoskeletal system or connective tissue > Conditions associated with the spine > Structural disorders of spine > FA72  Disorders of vertebra

Comment:
- OPLL, OALL, and DISH may coexist.
- See also H00431 Ossification of the posterior longitudinal ligament of spine (OPLL).

Cross-references:
- ICD-11: FA72.0
- MeSH: D004057
- OMIM: 106400

References:
- Nascimento FA et al. Diffuse idiopathic skeletal hyperostosis: A review. Surg Neurol Int 5:S122-5 (2014) doi:10.4103/2152-7806.130675
- Caminos CB et al. Forestier disease: an unusual cause of upper airway obstruction. Am J Emerg Med 26:1072.e1-3 (2008) doi:10.1016/j.ajem.2008.03.048
